chloromethyl methyl ether
Danio rerio, Comparative Toxicogenomics Database, MeSH C073317

Interactions in context:
- chloromethyl methyl ether binds to and results in increased activity of ESR2A protein (PMID 33049310)
